Acute myeloid leukemia
Homo sapiens pathway, WikiPathways WP5293
Classified as: myeloid cell; acute myeloid leukemia pathway; bone marrow cancer; bone cancer pathway

Acute Myeloid Leukemia is a cancer of the myeloid cell line of blood cells of the bone marrow. Rapid growth of cancer cells leads to the accumulation of neoplastic blasts in the node marrow, and interferes with the production of normal blood cells.

AML develops as the consequence of a series of genetic changes. Two major types of changes have been described as crucial for leukemic transformation:
1. Disordered cell growth and up-regulation of cell survival genes. The most common of these activating events are in the RTK Flt3, in N-Ras and K-Ras, in Kit, and sometimes in other RTKs. 
2. Alterations in transcription factors regulating hematopoietic differentiation. Transcription factor fusion proteins such as AML-ETO, PML-RARalpha or PLZF-RARalpha block myeloid cell differentiation by repressing target genes. Sometimes the transcription factors themselves are mutated. 

This description was adapted from KEGG (https://www.kegg.jp/pathway/map=map05221), Wikipedia (https://en.wikipedia.org/wiki/Acute_myeloid_leukemia) and Wolters Kluwer Up to Date (https://www.uptodate.com/contents/acute-myeloid-leukemia-molecular-genetics). Protein phosphorylation sites were added based on information from PhosphoSitePlus (R), www.phosphosite.org

Steps of the pathway:
- (Midostaurin, Gilteritinib, Sunitinib, Lestaurtinib, Crenolanib, Sorafenib, Ponatinib, Quizartinib, Ibrutinib, Fostamatinib, Entospletinib) -| (KIT, FLT3-ITD) (PMID 31336846)
- (KIT, FLT3-ITD) -> GRB2
- (KIT, FLT3-ITD) -> PIK3CA:PIK3CB:PIK3CD:PIK3R1:PIK3R2:PIK3R3 complex
- (KIT, FLT3-ITD) -> (STAT3, STAT5A, STAT5B)
- GRB2 -> (SOS1, SOS2)
- (SOS1, SOS2) -> (HRAS, KRAS, NRAS)
- (HRAS, KRAS, NRAS) -> (ARAF, RAF1 {P at Ser338, P at Thr491}, BRAF {P at Ser151})
- (ARAF, RAF1 {P at Ser338, P at Thr491}, BRAF {P at Ser151}) -> (MAP2K1 {P at Ser222, P at Ser218}, MAP2K2 {P at Ser222, P at Ser226})
- (MAP2K1 {P at Ser222, P at Ser218}, MAP2K2 {P at Ser222, P at Ser226}) -> (MAPK1 {P at Thr185, P at Tyr187}, MAPK3 {P at Tyr204, P at Thr202})
- (MAPK1 {P at Thr185, P at Tyr187}, MAPK3 {P at Tyr204, P at Thr202}) drives transcription or translation of Proliferative genes [nucleus]
- PIK3CA:PIK3CB:PIK3CD:PIK3R1:PIK3R2:PIK3R3 complex -> PIP3
- PIP3 -> (AKT3 {P at Thr305}, AKT2 {P at Thr309}, AKT1 {P at Thr308, P at Thr450, P at Ser473})
- (AKT3 {P at Thr305}, AKT2 {P at Thr309}, AKT1 {P at Thr308, P at Thr450, P at Ser473}) -> MTOR {P at Ser2448, P at Ser1415}
- (AKT3 {P at Thr305}, AKT2 {P at Thr309}, AKT1 {P at Thr308, P at Thr450, P at Ser473}) -> BAD {P at Ser99, P at Ser134}
- (AKT3 {P at Thr305}, AKT2 {P at Thr309}, AKT1 {P at Thr308, P at Thr450, P at Ser473}) -> CHUK {P at Ser176}:IKBKB {P at Ser177, P at Ser181}:IKBKG complex
- MTOR {P at Ser2448, P at Ser1415} -> (RPS6KB2, RPS6KB1 {P at Thr412, P at Thr444, P at Ser447})
- MTOR {P at Ser2448, P at Ser1415} -> EIF4EBP1 {P at Thr46, P at Thr70, P at Thr37}
- (RPS6KB2, RPS6KB1 {P at Thr412, P at Thr444, P at Ser447}) -> Protein synthesis (dashed line)
- EIF4EBP1 {P at Thr46, P at Thr70, P at Thr37} -> Protein synthesis (dashed line)
- BAD {P at Ser99, P at Ser134} -> Cell survival [nucleus] (dashed line)
- CHUK {P at Ser176}:IKBKB {P at Ser177, P at Ser181}:IKBKG complex -> NFKB1:RELA {P at Ser536} complex
- NFKB1:RELA {P at Ser536} complex drives transcription or translation of Anti-apoptotic genes [nucleus]
- (STAT3, STAT5A, STAT5B) drives transcription or translation of (PIM1, PIM2)
- (PIM1, PIM2) -> Anti-apoptosis [nucleus] (dashed line)
- (Dasatinib, Radotinib) -| KIT (PMID 29127384)
- FLT3-ITD -| CEBPA [nucleus] (dashed line)
- FLT3-ITD -| SPI1 [nucleus] (dashed line)
- CEBPA [nucleus] drives transcription or translation of PER2 [nucleus]
- PER2 [nucleus] -> Block of differentiation [nucleus] (dashed line)
- SPI1 [nucleus] drives transcription or translation of (CD14, FCGR1A, ITGAM)
- (CD14, FCGR1A, ITGAM) -> Block of differentiation [nucleus] (dashed line)
- GLI1 -> PIK3CA:PIK3CB:PIK3CD:PIK3R1:PIK3R2:PIK3R3 complex (PMID 33658491)
- FLT3-ITD immature form [ER] -> STAT5A (PMID 19854140)
- (LEF1, TCF7, TCF7L2, TCF7L1) drives transcription or translation of (CCND1, MYC, PPARD)
- (CCND1, MYC, PPARD) -> Proliferation [nucleus] (dashed line)
- (Tamibarotene, Arsenic trioxide, Retinoic acid) -> PML-RARalpha (PML, RARA) (PMID 15160934)
- PML-RARalpha (PML, RARA) drives transcription or translation of JUP (PMID 15024077)
- PML-RARalpha (PML, RARA) drives transcription or translation of (BCL2A1, CEBPE)
- PML-RARalpha (PML, RARA) -> (CCNA2, CCNA1) (PMID 11090075)
- JUP drives transcription or translation of (CCND1, MYC, PPARD)
- (BCL2A1, CEBPE) -> Block of differentiation [nucleus] (dashed line)
- (CCNA2, CCNA1) -> Proliferation [nucleus] (dashed line)
- PLZF-RARalpha (RARA, ZBTB16) drives transcription or translation of JUP (PMID 15024077)
- PLZF-RARalpha (RARA, ZBTB16) -| DUSP6 [nucleus] (PMID 19855079)
- PLZF-RARalpha (RARA, ZBTB16) -> MYC [nucleus]
- PLZF-RARalpha (RARA, ZBTB16) -> (CCNA2, CCNA1) (PMID 11090075)
- DUSP6 [nucleus] -> Block of differentiation [nucleus] (dashed line)
- DUSP6 [nucleus] -> Proliferation [nucleus] (dashed line)
- MYC [nucleus] -> Block of differentiation [nucleus] (dashed line)
- MYC [nucleus] -> Proliferation [nucleus] (dashed line)
- AML-ETO (RUNX1T1, RUNX1 (LOC100506403)) drives transcription or translation of JUP (PMID 15024077)
- AML-ETO (RUNX1T1, RUNX1 (LOC100506403)) -| CEBPA [nucleus]
- AML-ETO (RUNX1T1, RUNX1 (LOC100506403)) -| SPI1 [nucleus] (PMID 12393465)
- Retinoic acid [nucleus] -> SPI1 [nucleus] (PMID 16352814)
- RUNX1 (LOC100506403) [nucleus] drives transcription or translation of (CSF1R, CSF2, MPO, IL3)
- (CSF1R, CSF2, MPO, IL3) -> Block of differentiation [nucleus] (dashed line)
- CEBPA [nucleus] drives transcription or translation of CEBPA target genes [nucleus]
- CEBPA target genes [nucleus] -> Block of differentiation [nucleus] (dashed line)
- SPI1 [nucleus] drives transcription or translation of CSF1R [nucleus]
- CSF1R [nucleus] -> Block of differentiation [nucleus] (dashed line)

Gene products (68): AKT3, AKT2, KIT, FLT3, GRB2, SOS1, LOC100506403, SOS2, GLI1, PIM1, HRAS, KRAS, NRAS, ARAF, RAF1, BRAF, STAT3, STAT5A, STAT5B, PIK3CA, PIK3CB, PIK3CD, PIK3R1, PIK3R2, PIK3R3, AKT1, CHUK, IKBKB, IKBKG, BAD, MTOR, NFKB1, RELA, MAP2K1, MAPK1, MAPK3, MAP2K2, EIF4EBP1, RPS6KB2, RPS6KB1, PIM2, BCL2A1, CEBPE, SPI1, RUNX1T1, PML, RARA, ZBTB16, CEBPA, JUP, CCND1, MYC, PPARD, DUSP6, CCNA2, CCNA1, LEF1, TCF7, TCF7L2, TCF7L1, CD14, FCGR1A, ITGAM, CSF1R, PER2, CSF2, MPO, IL3

Small molecules: Dasatinib, Tamibarotene, Midostaurin, Retinoic acid, Arsenic trioxide, PIP3, Radotinib, Gilteritinib, Sunitinib, Lestaurtinib, Crenolanib, Sorafenib, Ponatinib, Quizartinib, Ibrutinib, Fostamatinib, Entospletinib

Diagram labels: M1, M2, M4; M0, M4, M5, M6; Nucleus
Literature for components:
- Tamibarotene: PMID 11197214
- KIT: PMID 15625120
- FLT3-ITD: PMID 12468433, 16146838, 12951584
- RUNX1 (LOC100506403): PMID 10717473, 12529654
- CEBPA: PMID 19075268
- SPI1: PMID 12193465
- PER2: PMID 15985538
References:
- Jing Y (2004) The PML-RARalpha fusion protein and targeted therapy for acute promyelocytic leukemia. Leuk Lymphoma. PMID 15160934
- . PMID 15985538
- Koschmieder S et al. (2009) Dysregulation of the C/EBPalpha differentiation pathway in human cancer. J Clin Oncol. PMID 19075268
- Mizuki M et al. (2003) Suppression of myeloid transcription factors and induction of STAT response genes by AML-specific Flt3 mutations. Blood. PMID 12468433
- Zhou C et al. (2021) GLI1 reduces drug sensitivity by regulating cell cycle through PI3K/AKT/GSK3/CDK pathway in acute myeloid leukemia. Cell Death Dis. PMID 33658491
- Heo SK et al. (2017) Targeting c-KIT (CD117) by dasatinib and radotinib promotes acute myeloid leukemia cell death. Sci Rep. PMID 29127384
- Müller-Tidow C et al. (2004) Translocation products in acute myeloid leukemia activate the Wnt signaling pathway in hematopoietic cells. Mol Cell Biol. PMID 15024077
- Müller C et al. (2000) The aberrant fusion proteins PML-RAR alpha and PLZF-RAR alpha contribute to the overexpression of cyclin A1 in acute promyelocytic leukemia. Blood. PMID 11090075
- KEGG Acute myeloid leukemia pathway https://www.genome.jp/pathway/hsa05221.
- Lorsbach RB et al. (2001) The role of the AML1 transcription factor in leukemogenesis. Int J Hematol. PMID 11721960
- Gómez AM et al. (2002) Increased exchange current but normal Ca2+ transport via Na+-Ca2+ exchange during cardiac hypertrophy after myocardial infarction. Circ Res. PMID 12193465
- Tenen DG (2003) Disruption of differentiation in human cancer: AML shows the way. Nat Rev Cancer. PMID 12563308
- Choudhary C et al. (2009) Mislocalized activation of oncogenic RTKs switches downstream signaling outcomes. Mol Cell. PMID 19854140
- Alcalay M et al. (2001) Common themes in the pathogenesis of acute myeloid leukemia. Oncogene. PMID 11607818
- Lennartsson J et al. (2005) Normal and oncogenic forms of the receptor tyrosine kinase kit. Stem Cells. PMID 15625120
- Steffen B et al. (2005) The molecular pathogenesis of acute myeloid leukemia. Crit Rev Oncol Hematol. PMID 16236521
- Rice KL et al. (2009) Comprehensive genomic screens identify a role for PLZF-RARalpha as a positive regulator of cell proliferation via direct regulation of c-MYC. Blood. PMID 19855079
- Lutterbach B et al. (2000) Role of the transcription factor AML-1 in acute leukemia and hematopoietic differentiation. Gene. PMID 10717473
- Choudhary C et al. (2005) Signal transduction of oncogenic Flt3. Int J Hematol. PMID 16146838
- Scandura JM et al. (2002) Transcription factor fusions in acute leukemia: variations on a theme. Oncogene. PMID 12032780
- Stirewalt DL et al. (2003) The role of FLT3 in haematopoietic malignancies. Nat Rev Cancer. PMID 12951584
- Fernandez S et al. (2019) Targeting Tyrosine Kinases in Acute Myeloid Leukemia: Why,Who and How? Int J Mol Sci. PMID 31336846
- Vangala RK et al. (2003) The myeloid master regulator transcription factor PU.1 is inactivated by AML1-ETO in t(8;21) myeloid leukemia. Blood. PMID 12393465
- Roumier C et al. (2003) New mechanisms of AML1 gene alteration in hematological malignancies. Leukemia. PMID 12529654
- Martelli AM et al. (2006) Phosphoinositide 3-kinase/Akt signaling pathway and its therapeutical implications for human acute myeloid leukemia. Leukemia. PMID 16642045
- Mikesch JH et al. (2007) The emerging role of Wnt signaling in the pathogenesis of acute myeloid leukemia. Leukemia. PMID 17554387
- Mueller BU et al. (2006) ATRA resolves the differentiation block in t(15;17) acute myeloid leukemia by restoring PU.1 expression. Blood. PMID 16352814
- Shinjo K et al. (2000) Good prognosis of patients with acute promyelocytic leukemia who achieved second complete remission (CR) with a new retinoid, Am80, after relapse from CR induced by all-trans-retinoic acid. Int J Hematol. PMID 11197214